Reaction: D-alanyl-D-alanine + ATP + UDP-N-acetylmuramoyl-L-alanyl-D-glutamyl-L-lysine = ADP + UDP-N-acetylmuramoyl-L-alanyl-D-glutamyl-L-lysyl-D-alanyl-D-alanine + phosphate
Not balanced or not checked.
Compounds:
- D-alanyl-D-alanine (MNXM1364010; chebi:57822), C6H12N2O3, charge 0, SMILES C[C@@H]([NH3+])C(=O)N[C@H](C)C(=O)[O-]
- ATP (MNXM3; chebi:30616), C10H12N5O13P3, charge -4, SMILES NC1=NC=NC2=C1N=CN2[C@@H]1O[C@H](COP(=O)([O-])OP(=O)([O-])OP(=O)([O-])[O-])[C@@H](O)[C@H]1O
- UDP-N-acetylmuramoyl-L-alanyl-D-glutamyl-L-lysine (MNXM739166; biggM:uAgl)
- ADP (MNXM40333; chebi:456216), C10H12N5O10P2, charge -3, SMILES NC1=NC=NC2=C1N=CN2[C@@H]1O[C@H](COP(=O)([O-])OP(=O)([O-])[O-])[C@@H](O)[C@H]1O
- UDP-N-acetylmuramoyl-L-alanyl-D-glutamyl-L-lysyl-D-alanyl-D-alanine (MNXM740294; biggM:uAgla)
- phosphate (MNXM9; chebi:43474), HO4P, charge -2, SMILES [H]OP(=O)([O-])[O-]

The same reaction in each source database:
- BiGG: ADP C10H12N5O10P2 + Phosphate + UDP-N-acetylmuramoyl-L-alanyl-D-glutamyl-L-lysyl-D-alanyl-D-alanine = D-Alanyl-D-alanine + ATP C10H12N5O13P3 + UDP-N-acetylmuramoyl-L-alanyl-D-glutamyl-L-lysine

Names: UDP N acetylmuramoyl L alanyl D glutamyl L lysyl D alanyl D alanine synthetase alpha glutamate; UDP-N-acetylmuramoyl-tripeptide--D-alanyl-D-alanine ligase
EC numbers: 6.3.2.10 (UDP-N-acetylmuramoyl-tripeptide--D-alanyl-D-alanine ligase)
Source identifiers: BiGG UGLDDS1
MetaNetX MNXR151760
